Relations of Homo sapiens LRP1 in Comparative Toxicogenomics Database, through Pathway Commons
Pathway Commons computed the links between genes from records about chemicals. Many just mean that two genes share a chemical or a treatment in the cited papers.

LRP1 changes the state of APP; BAD [PMID 27262837]; CASP9 [PMID 27262837]; TP53 [PMID 27262837].
LRP1 has its expression controlled by INS [PMID 28628672]; MIR200B [PMID 30923833]; MIR200C [PMID 30923833]; MIR205 [PMID 30923833].
LRP1 has its state changed by A2M [PMID 27262837]; AQP7 [PMID 11972053, 32406909]; AQP9 [PMID 11972053, 19341753, 32406909]; AS3MT [PMID 28537708, 32406909]; CTSL [PMID 23968587, 32406909]; GSTO1 [PMID 16930657, 32406909]; PNP [PMID 12928150, 19248796, 32406909]; SLCO1B1 [PMID 16479312, 32406909].
LRP1 is affected by 3-isobutyl-1-methyl-7H-xanthine [PMID 28628672]; 4,4'-sulfonyldiphenol [PMID 28628672]; 4-tert-butylphenol [PMID 15816839]; Arsenic [PMID 25304211]; Arsenic Trioxide [PMID 22521957]; Dasatinib [PMID 20579391]; FR900359 [PMID 37730182]; N(alpha)-methyl-L-tryptophan [PMID 31054353]; Resveratrol [PMID 25888808]; Rosiglitazone [PMID 21515302, 22040807]; SB 203580 [PMID 21165580]; Tanshinone I [PMID 21165580]; aristolochic acid A [PMID 33212167]; arsenite(3-) [PMID 32406909]; azoxystrobin [PMID 33512557]; benzo[a]pyrene [PMID 27901495]; bilirubin IXalpha [PMID 20196124]; bisphenol A [PMID 28628672, 31601247, 34186270]; bisphenol F [PMID 28628672]; cadmium atom [PMID 29741670]; cimetidine [PMID 11556524]; cisplatin [PMID 21165580, 27392435]; cobalt dichloride [PMID 23212659]; copper(II) sulfate [PMID 19549813]; cyclosporin A [PMID 20106945, 25562108].
LRP1 is affected by dexamethasone [PMID 25047013, 28628672]; dicrotophos [PMID 28302478]; dioxygen [PMID 26516004]; doxorubicin [PMID 29803840]; emodin [PMID 23212659]; fulvestrant [PMID 31601247]; hydrogen peroxide [PMID 20044591, 23410634]; indometacin [PMID 28628672]; ivermectin [PMID 32959892]; lucanthone [PMID 21148553]; menadione [PMID 23410634]; niclosamide [PMID 36318118]; paracetamol [PMID 26690555, 33387578]; perfluorooctanoic acid [PMID 36326898]; pesticide [PMID 27406225]; phorbol 13-acetate 12-myristate [PMID 15910848]; picoxystrobin [PMID 33512557]; potassium chromate [PMID 22714537]; rotenone [PMID 33512557]; silver molecular entity [PMID 29703973]; sunitinib [PMID 31533062]; temozolomide [PMID 31758290]; tert-butyl hydroperoxide [PMID 23410634]; trichostatin A [PMID 28542535]; triprolidine [PMID 11556524].
LRP1 is affected by valproic acid [PMID 29154799].
LRP1 is in a complex with G3BP1.